Regulon: ModE2 regulon
Species: Methylotenera mobilis JLW8
Database: RegPrecise 3
Biological process: Molybdopterin biosynthesis
Effector: Molybdate
Regulator family: ModE
Regulator locus tag: Mmol_2126
Regulog: ModE2 - Various betaproteobacteria
Regulator type: Transcription factor
Regulation mode: repressor (activator)
Size: 5 genes in 2 operons
Method: comparative genomics reconstruction; positions are relative to the first gene's start codon

Regulated operons:
Operon Mfla_0622-modA-modB-modC
  Site: TGTGATTAAATTGCACATTATTCAAA at -139 (score 6.4)
  Mfla_0622 (Mmol_2127): Conserved hypothetical protein
  modA (Mmol_2128): Molybdenum ABC transporter, periplasmic molybdenum-binding protein ModA (TC 3.A.1.8.1)
  modB (Mmol_2129): Molybdenum transport system permease protein ModB (TC 3.A.1.8.1)
  modC (Mmol_2130): Molybdenum transport ATP-binding protein ModC (TC 3.A.1.8.1)
Operon modE2
  Site: TTTGAATAATGTGCAATTTAATCACA at -147 (score 6.4)
  modE2 (Mmol_2126): Molybdate-responsive transcriptional regulator ModE2, ModE family
